large subunit ribosomal protein L57
KEGG ortholog K29076
Symbol: MRPL57

[Pathways]
* Ribosome (map03010)

[Genes in model organisms]
* Drosophila melanogaster (fruit fly): CG14817
